(S)-usnate (cpd06990) in ModelSEED biochemistry

formula C18H15O7, charge -1, mass 342.0; SMILES CC(=O)C1=C([O-])C=C2Oc3c(C(C)=O)c(O)c(C)c(O)c3[C@]2(C)C1=O; InChIKey WEYVVCKOOFYHRW-GOSISDBHSA-M

Synonyms: (-)-Usnic acid; (-)-usnate; (9aS)-4,8-diacetyl-3-hydroxy-2,9a-dimethyl-9-oxo-9,9a-dihydrodibenzo[b,d]furan-1,7-diolate; (S)-Usnic acid; usnein; usniacin; usnic acid; usninsaeure

KEGG C10101; MetaCyc CPD-7411; ChEBI 57266

Formed in:
- H+ + 2-acetyl-4-(3-acetyl-2,4,6-trihydroxy-5-methylphenyl)-3,5-dihydroxy-4-methylcyclohexa-2,5-dien-1-one => H2O + (S)-usnate (rxn25379)
Consumed in:
- NADH + H+ + (S)-usnate <=> NAD + 2-Acetyl-6-(3-acetyl-2,4,6-trihydroxy-5-methylphenyl)-3-hydroxy-6- methyl-2,4-cyclohexadien-1-one (rxn05084, EC 1.1.1.199)